MNXR206216: reaction in the MetaNetX namespace

Reaction: 2-Linoleoylglycerophosphocholine (MNXM1560697) [side 1] = 2-Linoleoylglycerophosphocholine (MNXM1560697) [side 2]
Mass and charge balanced. Transport between compartments.
Compounds:
- 2-Linoleoylglycerophosphocholine (MNXM1560697; vmhM:pchol2linl_hs), C27H53NO7P, charge 1, SMILES CCCCCCC=CCC=CCCCCCCCC(=O)OC(CO)COP(=O)(O)OCC[N+](C)(C)C

The same reaction in each source database:
- VMH PCHOL2LINL_HSt1e: 2-Linoleoylglycerophosphocholine [extracellular] => 2-Linoleoylglycerophosphocholine [cytosol]
